SKP2 mediates 'Lys-63'-linked ubiquitination of NBN, promoting double-strand break repair via homologous recombination (Human).
Organism: Homo sapiens
Type: Gene Ontology causal activity model
Gene products: ATM, MRE11, NBN, SKP2

Activities:
1. ubiquitin-like ligase-substrate adaptor activity, enabled by SKP2 [direct assay: PMID 22464731]
   input: NBN [PMID 22464731]
   part of: protein K63-linked ubiquitination (part of positive regulation of double-strand break repair via homologous recombination) [PMID 22464731]
   indirectly positively regulates (+) step 2 (NBN chromatin-protein adaptor activity) [direct assay: PMID 22464731]
2. chromatin-protein adaptor activity, enabled by NBN [direct assay: PMID 24534091]
   input: Mre11 complex [PMID 24534091]
   occurs in: site of double-strand break [PMID 24534091]
   part of: protein localization to site of double-strand break [PMID 24534091]
   directly positively regulates (+) step 3 (Mre11 complex protein serine/threonine kinase activator activity) [direct assay: PMID 24534091]
3. protein serine/threonine kinase activator activity, enabled by Mre11 complex [direct assay: PMID 15064416, PMID 15790808]
   input: ATM [PMID 15064416, PMID 15790808]
   occurs in: site of double-strand break [PMID 26240375]
   part of: DNA double-strand break processing [PMID 15064416, PMID 15790808]
   directly positively regulates (+) step 4 (ATM protein serine/threonine kinase activity) [direct assay: PMID 15064416, PMID 15790808]
4. protein serine/threonine kinase activity, enabled by ATM [direct assay: PMID 26240375]
   input: MRE11 [PMID 26240375]
   occurs in: site of double-strand break [PMID 26240375]
   part of: DNA double-strand break processing [PMID 26240375]